Vascular endothelial growth factor (VEGF) signaling pathway
Molecularly Targeted Therapy for Metastatic Colon Cancer: Proven Treatments and Promising New Agents. Majed El Zouhairi, et al. Gastrointest Cancer Res. 2011 Jan-Feb;4(1):15-21. PMC3070284, F1

The vascular endothelial growth factor (VEGF) signaling pathway

Text mining of the figure suggests these Homo sapiens genes: PIK3R4, VEGFB, PIK3CA, PIK3R5, VEGFA, VEGFC, PIK3R6, FLT4, MAPK1, BRAF, MAP2K1, PGF, VEGFD, PIK3R3, MAP2K2, FLT1, RAF1, AMELX, AKT2, AKT3, ARAF, KDR, MAPK3, PIK3CD, AKT1, PIK3CG, PIK3CB
